A compound

[Properties]
- Formula: C12H6Cl3NO3
- Exact mass: 316.9413
- Mol weight: 318.5399

[Classification]
- Pesticides > Obsolete pesticides > Herbicides > Diphenyl ether herbicides

Name of this compound: Chlornitrofen
KEGG compound C11063
Also called: MC-338; 2,4,6-Trichlorophenyl 4-nitrophenyl ether

[Cross-references]
- CAS: 1836-77-7
- PubChem: 13245
- ChEBI: 3620
- NIKKAJI: J2.132F
